PIK3R1 (phosphoinositide-3-kinase, regulatory subunit 1 (alpha))
Signalling relations curated in SPIKE. Organism: Homo sapiens.

Member of: RhoGAPs (family); PI3K - p85 (family)
Upstream: miR-29 inhibits (-) PIK3R1 [Park 2009, PMID 19079265]
Upstream: MIR29A inhibits (-) PIK3R1. Luciferase activity assay [Park 2009, PMID 19079265]
Upstream: MIR29C inhibits (-) PIK3R1. Luciferase activity assay [Park 2009, PMID 19079265]
Upstream: JAK1 activates (+) PIK3R1 by phosphorylation [Migone 1998, PMID 9774657]
Upstream: IL2RG activates (+) PIK3R1 by phosphorylation [Tsujino 1999, PMID 10421845]
Upstream: FYN activates (+) PIK3R1 by phosphorylation [Karnitz 1994, PMID 7515100]
Upstream: LCK activates (+) PIK3R1 by phosphorylation [Taichman 1993, PMID 8397196]
Downstream: PIK3R1 activates (+) AKT1 [Haake 2009, PMID 19442713]
Downstream: PIK3R1 activates (+) RAC1 by indirect [Innocenti 2003, PMID 12515821]
Interacts with: ZC4H2 [PMID 17474147]; CMIP (IP) [PMID 20018188]; DLGAP2 [PMID 17474147]; CBL (IP) [PMID 7642581, 9461587, 16713569]; DAP3 [PMID 17474147]; AKAP6 [PMID 17474147]; MTTP [PMID 17474147]; PPFIA3 [PMID 17474147]; ERBB3 (Y2H) [PMID 10572067, 16273093, 17145710]; CSF2RA [PMID 17474147]; SHANK3 [PMID 17474147]; CSDE1 [PMID 17474147]; BRCA1 [PMID 17474147]; KAT2B [PMID 17474147]; CSDC2 [PMID 17474147]; PDGFRB (IP) [PMID 16713569]; DOCK3 [PMID 17474147]; BRPF3 [PMID 17474147]; DAB2 [PMID 17474147]; HGS (IP) [PMID 16713569]; HNRNPK (IP) [PMID 16713569]; JAK3 [PMID 7662955]; ELK3 [PMID 17474147]; PEBP1 [PMID 17474147]; SLC6A2 [PMID 17474147]
Interacts with: FYN (IP) [PMID 1652056, 16713569]; MYLK3 [PMID 17474147]; DARS1 [PMID 17474147]; ALK (IP) [PMID 15680399]; SOS2 [PMID 17474147]; SOS1 [PMID 17474147]; SHC1 (IP) [PMID 8621719, 16713569]; ERBB2 (Y2H) [PMID 11331299, 15680399, 17145710]; SEPTIN2 (IP) [PMID 17024187]; TGFBR1 [PMID 9435577]; TGFBR2 [PMID 9435577]; TLR3 (IP) [PMID 16858407]; CHAF1A [PMID 17474147]; MYRIP [PMID 17474147]; NR5A1 [PMID 17474147]; PTK2B (IP) [PMID 16713569]; ABL2 [PMID 17474147]; TGOLN2 [PMID 17474147]; SYK (Y2H) [PMID 15536084]; FLNC [PMID 17474147]; SSTR2 [PMID 16917505]; APOL5 [PMID 17474147]; SRC (IP) [PMID 16713569, 19903481]; PCBP2 (IP) [PMID 16713569]; LAT (IP) [PMID 16713569]
Interacts with: EPOR (IP) [PMID 16713569]; RAPGEF1 [PMID 17474147]; SUV39H2 [PMID 17474147]; CDK5R1 [PMID 17474147]; TUBG1 (IP) [PMID 16713569]; TPSAB1 [PMID 17474147]; ZAP70 [PMID 17038529]; YWHAG [PMID 15324660]; FANCA [PMID 17474147]; WAS (IP) [PMID 16713569]; CDC42 [PMID 7629060]; VAV1 (IP) [PMID 16713569]; PIK3CA (IP) [PMID 20018188]; CD22 (Y2H) [PMID 17145710]; TULP4 [PMID 17474147]; NELFB [PMID 17474147]; SNX8 [PMID 17474147]; SH3KBP1 [PMID 17474147]; EFS [PMID 17474147]; KHDRBS1 (IP) [PMID 9045636, 16713569]; TPX2 [PMID 17474147]; SHANK2 [PMID 17474147]; VPS13A [PMID 17474147]; AKAP2 [PMID 17474147]; SCG2 [PMID 17474147]
Interacts with: ARAF [PMID 10967104]; DNM1 [PMID 11341978]; PDIA2 [PMID 17474147]; ICOS [PMID 16217039]; EPX [PMID 17474147]; CD28 [PMID 8146197]; FASLG [PMID 19807924]; TPSB2 [PMID 17474147]; EGFR (IP) [PMID 8662998, 16713569, 19531499]; FGFR1 (Y2H) [PMID 15117958]; HCK (Y2H) [PMID 17145710]; CAST [PMID 17474147]; HRAS (IP) [PMID 16713569]; GAB2 (Y2H) [PMID 9973481, 10973965, 16219545, 17145710]; ESR1 (IP) [PMID 16713569]; CTLA4 [PMID 7807015]; BRD4 [PMID 17474147]; FLNA [PMID 17474147]; BICRA [PMID 17474147]; GABBR1 [PMID 17474147]; ABL1 [PMID 17474147]; KIF13A [PMID 17474147]; CD2 [PMID 8557753]; CDC27 [PMID 17474147]; FOXH1 [PMID 17474147]
Interacts with: IRS1 [PMID 7499365, 16150444]; PLCG2 [PMID 17474147]; DUSP15 [PMID 17474147]; PTK2 (IP) [PMID 16713569]; PIK3C2B [PMID 17474147]; CRK [PMID 12878163]; MAP4K1 [PMID 17474147]; RAC1 [PMID 7629060]; AIRE [PMID 17474147]; CKAP5 [PMID 17474147]; RASGRF2 [PMID 17474147]; RASA1 (IP) [PMID 16713569]; PHACTR2 [PMID 17474147]; POLR1B [PMID 17474147]; JAK2 [PMID 17474147]; KIT (IP) [PMID 7520444, 16713569]; MET (IP) [PMID 15735664]; PTPN11 [PMID 9660791]; PTPN4 [PMID 17474147]; LIG3 [PMID 17474147]; ECT2 [PMID 17474147]; RPL13 [PMID 17474147]; SYNJ2 [PMID 17474147]; SPEN [PMID 17474147]; SLC24A1 [PMID 17474147]
Interacts with: IL7R [PMID 9233603]; EXTL3 [PMID 17474147]; RRAS [PMID 17474147]; TGDS [PMID 17474147]; DTNBP1 [PMID 17474147]; MAP4 [PMID 17474147]; EPO [PMID 17474147]; ARHGEF11 [PMID 17474147]; MEPE [PMID 17474147]; ASAP2 [PMID 17474147]; MYLK [PMID 17474147]; DAG1 [PMID 17474147]; DLGAP1 [PMID 17474147]; ASAP1 [PMID 17474147]; SLC23A1 [PMID 17474147]; GHR [PMID 17474147]; GAB1 (Y2H) [PMID 16638574, 17145710]; SNX17 [PMID 17474147]; DLGAP3 [PMID 17474147]; GABRA3 [PMID 17474147]; LCK [PMID 8246987]; FLNB [PMID 17474147]; DLGAP4 [PMID 17474147]; DLX4 [PMID 17474147]; FLACC1 [PMID 17474147]
Interacts with: ABCG5 [PMID 17474147]; IRS2 [PMID 9233603]; GNL3 [PMID 17170431]; GRB2 (IP) [PMID 7642581, 16713569]; ID4 [PMID 17474147]; CBLB [PMID 9614102]